alpha-methyl-4-carboxyphenylglycine
Rattus norvegicus, Comparative Toxicogenomics Database, MeSH C079694

Effects on cell and tissue processes:
- alpha-methyl-4-carboxyphenylglycine inhibits the reaction [Glutamic Acid results in increased calcium ion import], in Hippocampus, Neurons, Cells, Cultured, Intracellular Space (PMID 30707916)
